MC2R-MRAP complex
Homo sapiens, CORUM

Melanocortin 2 receptor (MC2R) is the receptor for the pituitary hormone ACTH. When activated, MC2R stimulates cAMP production and adrenal steroidogenesis. The functional expression of the receptor requires melanocortin 2 receptor accessory protein (MRAP), a single-transmembrane domain protein involved in the trafficking of MC2R from the endoplasmic reticulum to the cell surface (PMID: 18818285).

Functions: intracellular protein transport; G protein-coupled receptor signaling pathway; adenylate cyclase-activating G protein-coupled receptor signaling pathway; regulation of steroid biosynthetic process
Disease: Mutations in both MC2R and MRAP cause the inherited disease familial glucocorticoid deficiency ((PMID: 18818285).
Cell line: HEK293 cells
Purification: bioluminescence resonance energy transfer; coimmunoprecipitation
Reference: PMID 21177829

Subunits (2):
- MRAP (melanocortin 2 receptor accessory protein): Melanocortin-2 receptor accessory protein
- MC2R (melanocortin 2 receptor): Adrenocorticotropic hormone receptor
